Thiamine Metabolism
Source: PathBank, through Pathway Commons. Organism: Homo sapiens.
Genes (4): NTPCR, SLC19A2, THTPA, TPK1
Small molecules (6): adenosine 5'-monophosphate; phosphate(3-); thiamine(1+); thiamine(1+) diphosphate; thiamine(1+) monophosphate(1-); thiamine(1+) triphosphate
The pairs below are inferred automatically from reactions and complexes. Any citations are for those, not for the pair itself.

Network:
- NTPCR catalyses a step that precedes the step catalysed by TPK1.
- SLC19A2 catalyses a step that precedes the step catalysed by TPK1 [PMID 10391221, 10391222, 10391223, 11342111, 11342117, 11435118 and 4 more].
- Each of THTPA, TPK1 catalyses a step that precedes the step catalysed by NTPCR.
- thiamine(1+) is consumed under control of TPK1 [PMID 11342111, 11342117, 11435118].
- thiamine(1+) monophosphate(1-) is consumed under control of NTPCR.
- thiamine(1+) diphosphate is consumed under control of NTPCR, TPK1.
- thiamine(1+) triphosphate is consumed under control of THTPA [PMID 11827967].
- thiamine(1+) is used to produce adenosine 5'-monophosphate, thiamine(1+) diphosphate.
- Each of thiamine(1+) monophosphate(1-), thiamine(1+) triphosphate is used to produce thiamine(1+) diphosphate.
- thiamine(1+) diphosphate is used to produce thiamine(1+) monophosphate(1-), thiamine(1+) triphosphate.
- NTPCR controls production of thiamine(1+) diphosphate, thiamine(1+) monophosphate(1-).
- THTPA controls production of thiamine(1+) diphosphate.
- TPK1 controls production of adenosine 5'-monophosphate, thiamine(1+) diphosphate, thiamine(1+) triphosphate.
- phosphate(3-) reacts with thiamine(1+) monophosphate(1-).
- SLC19A2 controls transport of the chemical thiamine(1+) [PMID 10391221, 10391222, 10391223, 14615284, 16371350, 16705148 and 1 more].